Drug group: Doxycycline
KEGG drug group DG00008

[Class]
- Antibacterial
- DG01197  Tetracycline antibiotic

[Members]
- D07876  Doxycycline (INN)
- D00307  Doxycycline (USP)  <US>
- D02129  Doxycycline hyclate (USP); Doxycycline hydrochloride hydrate (JP18)  <JP/US>
- D03903  Doxycycline calcium (USP)
- D03904  Doxycycline fosfatex (USAN)
- D07877  Doxycycline hydrochloride

[Comment]
- ATC code: A01AB22 J01AA02
